# 5-Methyl-2'-deoxycytidine
KEGG compound C03592

## Properties
  Formula: C10H15N3O4
  Exact mass: 241.1063
  Mol weight: 241.24

## Cross-references
  CAS: 838-07-3
  PubChem: 6383
  ChEBI: 47876
  PDB-CCD: MCY[PDBj]
  NIKKAJI: J55.448K
